Intracellular exposure to intermediate ROS levels triggers conformational changes in KEAP1 via oxidation of its C-terminal cysteines, resulting in dissociation of the KEAP1-NRF2 complex and subsequent nuclear translocation of NRF2
Oxeiptosis—a cell death pathway to mitigate damage caused by radicals. Pietro Scaturro, et al. Cell Death Differ. 2018 Jul;25(7):1191-1193. PMC6030169, F1

Intracellular exposure to intermediate ROS levels triggers conformational changes in KEAP1 via oxidation of its C-terminal cysteines, resulting in dissociation of the KEAP1-NRF2 complex and subsequent nuclear translocation of NRF2. In the nucleus, Nrf2 stimulates expression of cytoprotective genes that scavenge ROS. Under high intracellular ROS levels KEAP1 releases PGAM5, which binds and dephosphorylates AIFM1 at Ser116 executing a cell death program. This new signaling pathway involving KEAP1-PGAM5-AIFM1 is named oxeiptosis.

Automatic matches of the figure's words to Homo sapiens gene names (unchecked): PGAM5, KEAP1, AIFM1, MAX
